EEA1: pathway-derived functional interactions
Reactome functional interaction network. Organism: Homo sapiens.

- EEA1 acts on and is inhibited (-) by [activation, inhibition] TLR9.